# Tnfrsf19
Organism: Mus musculus
Protein name: Tumor necrosis factor receptor superfamily member 19

Ligands in cell-cell communication lists:
1. Rtn4 (Reticulon-4): listed by Baccin 2020, Cain 2020, ConnectomeDB2025, LIANA mouse consensus, NicheNet v1, OmniPath ligrecextra, Skelly 2018; inferred from the human pair; stimulation; membrane ligand; curators' verdict: correct; PMID 15694322
2. Lta (Lymphotoxin-alpha): listed by OmniPath ligrecextra